Ube2w (MGI:MGI:1914049)
GO-CAM causal activity model. Organism: Mus musculus.

Annotated activities:
- Ube2w has ubiquitin conjugating enzyme activity [direct assay: PMID 21229326]